Reaction: 1,2-Dihydroxynaphthalene-6-sulfonate (MNXM32156) + sulfite (MNXM726339) = naphthalene-2,6-disulfonate(2-) (MNXM725054) + O2 (MNXM735438)
Not balanced or not checked.
Compounds:
- 1,2-Dihydroxynaphthalene-6-sulfonate (MNXM32156; keggC:C16196), C10H8O5S, charge 0, SMILES O=S(=O)(O)C1=CC=C2C(=C1)C=CC(O)=C2O
- sulfite (MNXM726339; chebi:17359), O3S, charge -2, SMILES O=S([O-])[O-]
- naphthalene-2,6-disulfonate(2-) (MNXM725054; chebi:25475), C10H6O6S2, charge -2, SMILES O=S(=O)([O-])C1=CC=C2C=C(S(=O)(=O)[O-])C=CC2=C1
- O2 (MNXM735438; chebi:15379), O2, charge 0, SMILES O=O

The same reaction in each source database:
- KEGG: 2,6-Naphthalenedisulfonic acid + Oxygen <=> 1,2-Dihydroxynaphthalene-6-sulfonate + Sulfite
- ModelSEED: O2 + 2 H+ + 2,6-Naphthalenedisulfonic acid = Sulfite + 1,2-Dihydroxynaphthalene-6-sulfonate

Names: naphthalene disulfonate 1,2-dioxygenase; R07683
EC numbers: 1.14.99.-
Source identifiers: KEGG R07683, ModelSEED rxn07497
MetaNetX MNXR143616
